Regulon: SO4705 regulon
Organism: Shewanella putrefaciens CN-32
Source: RegPrecise 3
Regulator type: Transcription factor
Regulation mode: repressor
Size: 2 genes in 2 operons
Method: comparative genomics reconstruction; positions are relative to the first gene's start codon
Regulator family: XRE
Regulator locus tag: Sputcn32_3866
Regulog: SO4705 - Shewanellaceae

Regulated operons:
Operon SO4706
  Site: TTGTAGTCAAAAAAAGACTAGACTACAA at -216 (score 7.3)
  SO4706 (Sputcn32_3867): Malate synthase-related protein
Operon SO4705
  Site: TTGTAGTCTAGTCTTTTTTTGACTACAA at -65 (score 7.3)
  SO4705 (Sputcn32_3866): transcriptional regulator, XRE family
